Level of organisation: Molecular
Cell type: astrocyte
Organ: brain
Component: process kinase activity (GO:0016301), object astrocyte (CL:0000127), action increased
Downstream events: Increase, intracellular calcium
Taxa (evidence): Rattus norvegicus (moderate), Mus musculus (moderate), Homo sapiens (moderate)
Life stages: Adult (moderate)
Sex: Mixed (moderate)

Name: Activation of mitogen-activated protein kinase kinase, extracellular signal-regulated kinase 1/2
Key event 2146, AOP-Wiki

Part of:
- Activation of MEK-ERK1/2 leads to deficits in learning and cognition via disrupted neurotransmitter release (AOP 499, as molecular initiating event)
- Activation of MEK-ERK1/2 leads to deficits in learning and cognition via ROS and apoptosis (AOP 500, as molecular initiating event)

How it works:
ERK1 and ERK2 are proteins of 43 and 41 kDa that are nearly 85% identical overall, with much greater identity in the core regions involved in binding substrates (Boulton et al., 1990; 1991). The two phosphoacceptor sites, tyrosine and threonine, which are phosphorylated to activate the kinases, are separated by a glutamate residue in both ERK1 and ERK2 to give the motif TEY in the activation loop (Payne et al., 1991). Both are ubiquitously expressed, although their relative abundance in tissues is variable. For example, in many immune cells ERK2 is the predominant species, while in several cells of neuroendocrine origin they may be equally expressed (Gray Pearson and others 2001). They are stimulated to some extent by a vast number of ligands and cellular perturbations, with some cell type specificity (Lewis et al., 1998). In fibroblasts (the cell type in which the generalizations about their behavior and functions have been developed) they are activated by serum, growth factors, cytokines, certain stresses, ligands for G protein-coupled receptors (GPCRs), and transforming agents, to name a few (Gray Pearson and others 2001). They are highly expressed in postmitotic neurons and other highly differentiated cells (Boulton et al., 1991). In these cells they are often involved in adaptive responses such as long-term potentiation (English and Sweatt 1996; Atkins et al., 1998; Rossi-Arnaud et al., 1997).

How it is measured or detected:
Western blotting and immunoblotting.

References:
Atkins CM, Selcher JC, Petraitis JJ, Trzaskos JM, Sweatt JD 1998 The MAPK cascade is required for mammalian associative learning. Nat Neurosci 1 :602 –609
Boulton TG, Nye SH, Robbins DJ, Ip NY, Radziejewska E, Morgenbesser SD, DePinho RA, Panayotatos N, Cobb MH, Yancopoulos GD 1991 ERKs: a family of protein-serine/threonine kinases that are activated and tyrosine phosphorylated in response to insulin and NGF. Cell 65 :663 –675
Boulton TG, Yancopoulos GD, Gregory JS, Slaughter C, Moomaw C, Hsu J, Cobb MH 1990 An insulin-stimulated protein kinase similar to yeast kinases involved in cell cycle control. Science 249 :64 –67
English JD , Sweatt JD 1996 Activation of p42 mitogen-activated protein kinase in hippocampal long term potentiation. J Biol Chem 271 :24329 –24332
Gray Pearson and others, Mitogen-Activated Protein (MAP) Kinase Pathways: Regulation and Physiological Functions, Endocrine Reviews, Volume 22, Issue 2, 1 April 2001, Pages 153–183, https://doi.org/10.1210/edrv.22.2.0428
Lewis TS, Shapiro PS, Ahn NG 1998 Signal transduction through MAP kinase cascades. Adv Cancer Res 74 :49 –139
Payne DM, Rossomando AJ, Martino P, Erickson AK, Her J-H, Shananowitz J, Hunt DF, Weber MJ, Sturgill TW 1991 Identification of the regulatory phosphorylation sites in pp42/mitogen-activated protein kinase (MAP kinase). EMBO J 10 :885 –892
Rossi-Arnaud C, Grant SG, Chapman PF, Lipp HP, Sturani E, Klein R 1997 A role for the Ras signalling pathway in synaptic transmission and long-term memory. Nature 390 :281 –286